Pathway figure: Forkhead Box Family in Bone Metabolism and Diseases
Paper: The Role of Forkhead Box Family in Bone Metabolism and Diseases. Jianxiang Xu, et al. Front Pharmacol. 2021;12:772237. PMC8832510, F2
Candidate Homo sapiens genes, from OCR of the figure and alias matching: SRC, SOD2, FOXO1, TRAF6, MSC, ANXA2, FOXQ1, FOXC1, FOXP1, CTNNB1, FOXC2, BMP2, BMP4, FOXD3, SMAD1, MSX2, ATF4, FOXF1, FOXA2, RUNX2

Caption: Molecular mechanisms of bone formation and bone resorption in osteoporosis by the Fox family. The occurence of osteoporosis is caused by the imbalance of bone formation, which is caused by osteoblasts, and bone resorption, which is caused by osteoclasts. Osteoblast precursors, originated from MSC, will be suppressed in osteoblast differentiation by FoxC1 and FoxO1/3/4. Meanwhile, FoxO1/3/4 can suppress the proliferation of osteoblast precursors by binding with β-catenin. In osteoblast, FoxA2, FoxC2, FoxD3, and FoxP1/2/4 suppress osteoblast differentiation. However, FoxO1/3/4 and FoxQ1 promote osteoblast differentiation. Interestingly, FoxF1 not only suppress osteoblast differentiation by the Wnt/β-catenin signaling pathway but also promote osteoblast differentiation by the TGF-β signaling pathway. Furthermore, FoxO3 can promote proliferation of osteoblast precursors by activating ATF4. Osteoclast precursors, originated from HSC, will be suppressed in osteoclast differentiation by FoxO1/3/4 through the Erk signaling pathway and ROS-dependent pathway.
